Cxcl9: innate immunity interactions
Curated in InnateDB. Organism: Mus musculus.

- Cxcl9 interacts with Irf8 (physical association; Cxcl9 dna). chromatin immunoprecipitation assay, microglial cell, brain, PMID 20585034
- Cxcl9 interacts with Ncor1 (physical association; Cxcl9 dna). chromatin immunoprecipitation assays, macrophage, PMID 19299558
- Cxcl9 interacts with Sfpi1 (transcriptional regulation; Cxcl9 dna). chromatin immunoprecipitation assay, microglial cell, brain, PMID 20585034
- Cxcr3 interacts with Cxcl9 (physical association). competition binding, pre-B cell, PMID 10556837
- Jun interacts with Cxcl9 (physical association; Cxcl9 dna). chromatin immunoprecipitation assays, macrophage, PMID 19299558
- Stat1 interacts with Cxcl9 (physical association; Cxcl9 dna). unspecified method, PMID 12403783; chromatin immunoprecipitation assay, microglial cell, brain, PMID 20585034; chromatin immunoprecipitation assay, fibroblast, embryonic fibroblast cell line, PMID 24413774